A compound

Properties
  Formula: (C4H6MnN2S4)n

Pathways
  Parkinson disease (map05012)
  Pathways of neurodegeneration - multiple diseases (map05022)

Networks
  Parkinson disease (nt06463)
  Pathways of neurodegeneration (nt06466)

Classification
  Endocrine disrupting compounds > Pesticides and herbicides > Dithiocarbamate pesticides
  Pesticides > Pesticides > Fungicides > Dithiocarbamate fungicides

The compound described above: Maneb
KEGG compound C15231

Cross-references
  CAS: 12427-38-2
  PubChem: 17396228
  ChEBI: 52497
  J-GLOBAL: J3.121F
